# Transferred to 1.14.13.122
EC 1.13.12.14
Class: Oxidoreductases > Acting on single donors with incorporation of molecular oxygen (oxygenases) > With incorporation of one atom of oxygen (internal monooxygenases or internal mixed-function oxidases)

[Comment]
Transferred entry: chlorophyllide-a oxygenase. Now EC 1.14.13.122, chlorophyllide-a oxygenase

[History]
EC 1.13.12.14 created 2006, deleted 2011
